# Bile Acid Indirect Signalling Pathway (SMP0086851, PW087870)

Organism: Homo sapiens
Category: Metabolite Pathway / Signaling

## Summary
Bile acids are taken up by enterocytes, epithelial cells of the small intestine, where they can activate the nuclear receptor farnesoid X receptor (FXR). This causes the production of fibroblast growth factor 19 (FGF19) which is then transported out of the enterocyte to the portal vein. While most FGF19 goes to the liver, some FGF19 instead enters systemic circulation where it can cross the blood brain barrier and interact with its receptors in the brain. Beta-klotho is a transmembrane protein that promotes the interaction of FGF19 and the receptor to form a stable complex. FGF receptor signaling likely plays a role in energy and glucose metabolism.

## Proteins
Fibroblast growth factor receptor 4 (FGFR4, P22455); Ileal sodium/bile acid cotransporter (SLC10A2, Q12908); Fibroblast growth factor receptor 3 (FGFR3, P22607); Bile acid receptor (NR1H4, Q96RI1); Beta-klotho (KLB, Q86Z14); Fibroblast growth factor 19 (FGF19, O95750); Basic fibroblast growth factor receptor 1 (FGFR1, P11362); Fibroblast growth factor receptor 2 (FGFR2, P21802)

## Metabolites
Bile Acid

## Reactions and transport
1. Transport: Bile Acid [Cytosol] => Bile Acid [Extracellular Space]; transporter: Ileal sodium/bile acid cotransporter (SLC10A2)
2. Transport: Fibroblast growth factor 19 (FGF19) => Fibroblast growth factor 19 (FGF19) [Extracellular Space]

## Regulation
Fibroblast growth factor 19 (FGF19) activates (+) Fibroblast growth factor receptor 1-4 (FGFR3, KLB, FGFR1, FGFR2, FGFR4)
Bile Acid  activates (+) Bile acid receptor (NR1H4)
Fibroblast growth factor 19 activates (+) Fibroblast growth factor 19

## References
PMID 29163019, PMID 29339445, PMID 9109432, PMID 11742882, PMID 7592981, PMID 12062799, PMID 14702039, PMID 16541075